PTPRU (protein tyrosine phosphatase, receptor type, U)
Signalling relations curated in SPIKE. Organism: Homo sapiens.

Interacts with: WAS [PMID 19167335]; CTNNB1 [PMID 19167335]; TPM3 [PMID 19167335]; PTPRU [PMID 15978577]; PTPRU [PMID 15978577]; TEC [PMID 19167335]; TEK [PMID 19167335]; MAPK3 [PMID 19167335]; KIT [PMID 10397721]; CBL [PMID 19167335]; ERBB2 [PMID 19167335]; ACTG1 (Y2H) [PMID 16169070]; PDK1 [PMID 19167335]; CDH2 [PMID 19167335]